Organism: Homo sapiens
EC: 1.14.99.66
Location: Nucleus
General function: Involved in zinc ion binding
Specific function: Histone demethylase that demethylates 'Lys-4' of histone H3, a specific tag for epigenetic transcriptional activation, thereby acting as a corepressor. Required for de novo DNA methylation of a subset of imprinted genes during oogenesis. Acts by oxidizing the substrate by FAD to generate the corresponding imine that is subsequently hydrolyzed. Demethylates both mono- and di-methylated 'Lys-4' of histone H3. Has no effect on tri- methylated 'Lys-4', mono-, di- or tri-methylated 'Lys-9', mono-, di- or tri-methylated 'Lys-27', mono-, di- or tri-methylated 'Lys- 36' of histone H3, or on mono-, di- or tri-methylated 'Lys-20' of histone H4
Domains: Amino_oxidase (PF01593), SWIRM (PF04433), zf-CW (PF07496)

Associated metabolites:
FAD

Gene Ontology:
Function: cation binding; ion binding; metal ion binding; binding; transition metal ion binding; zinc ion binding

References:
PMID 14574404, PMID 14702039, PMID 18669648, PMID 17974005, PMID 18220336

Protein: Lysine-specific histone demethylase 1B (gene KDM1B, UniProt Q8NB78, HMDBP08264, locus 6p22.3); also called Flavin-containing amine oxidase domain-containing protein 1, Lysine-specific histone demethylase 2